L-dehydroascorbate(out) = L-dehydroascorbate(in)
Rhea reaction RHEA:60380

Left side:
- L-dehydroascorbate (outside): CHEBI:58539; formula C6H5O6, charge -1; SMILES O=C1O[C-]([C@@H](O)CO)C(=O)C1=O
Right side:
- L-dehydroascorbate (inside): CHEBI:58539; formula C6H5O6, charge -1; SMILES O=C1O[C-]([C@@H](O)CO)C(=O)C1=O
Reaction SMILES (left to right): O=C1O[C-]([C@@H](O)CO)C(=O)C1=O>>O=C1O[C-]([C@@H](O)CO)C(=O)C1=O
Status: approved, transport across a membrane, chemically balanced.
Cross-references: Reactome R-HSA-198818.4

Enzymes curated in Swiss-Prot (11 proteins, 6 organisms):
- Homo sapiens (Human): SLC2A2, Solute carrier family 2, facilitated glucose transporter member 2 (P11168; experimental; PMID:23396969); SLC2A14, Solute carrier family 2, facilitated glucose transporter member 14 (Q8TDB8; experimental; PMID:28971850); SLC2A8, Solute carrier family 2, facilitated glucose transporter member 8 (Q9NY64; by similarity)
- Mus musculus (Mouse): Slc2a2, Solute carrier family 2, facilitated glucose transporter member 2 (P14246; by similarity); Slc2a8, Solute carrier family 2, facilitated glucose transporter member 8 (Q9JIF3; experimental; PMID:23396969)
- Bos taurus (Bovine): SLC2A2, Solute carrier family 2, facilitated glucose transporter member 2 (P58351; by similarity); SLC2A8, Solute carrier family 2, facilitated glucose transporter member 8 (P58354; by similarity)
- Gallus gallus (Chicken): SLC2A2, Solute carrier family 2, facilitated glucose transporter member 2 (Q90592; by similarity)
- Rattus norvegicus (Rat): Slc2a2, Solute carrier family 2, facilitated glucose transporter member 2 (P12336; by similarity); Slc2a8, Solute carrier family 2, facilitated glucose transporter member 8 (Q9JJZ1; by similarity)
- Sus scrofa (Pig): SLC2A2, Solute carrier family 2, facilitated glucose transporter member 2 (O62786; by similarity)

Literature: PMID:23396969, PMID:28971850
